Serine peptidase inhibitors, Kazal type
Organism: Homo sapiens
Source: HGNC, mainclass

Members (10):
- SPINK1, SPINK13, SPINK14, SPINK2, SPINK4, SPINK5, SPINK6, SPINK7, SPINK8, SPINK9